A logical model


Species
- lactose synthetase_complex: symbol csa1; levels 0-1; fixed
- Nucleoside diphosphate kinase_complex_cytosol: symbol csa2; levels 0-1; fixed
- ribonucleoside reductase_complex_cytosol: symbol csa3; levels 0-1; fixed
- ribonucleoside reductase_complex_cytosol: symbol csa4; levels 0-1; fixed
- Nucleoside diphosphate kinase_complex_cytosol: symbol csa5; levels 0-1; fixed
- SIRT5:Nsp14_complex: symbol csa6; levels 0-1
- GLA:Nsp14_complex: symbol csa7; levels 0-1
- IMPDH2:Nsp14_complex: symbol csa8; levels 0-1
- D-Galactose_simple_molecule: symbol sa1; levels 0-1; CHEBI:27667; PubChem 439353
- _alpha_-D-Galactose_simple_molecule: symbol sa2; levels 0-1; CHEBI:28061; PubChem 439357
- GALM: symbol sa3; levels 0-1; fixed
- _alpha_-D-Galactose-1P_simple_molecule: symbol sa4; levels 0-1; CHEBI:17973; PubChem 123912
- GALK1: symbol sa5; levels 0-1; fixed
- ATP_simple_molecule_cytosol: symbol sa6; levels 0-1; fixed; CHEBI:15422; PubChem 5957
- ADP_simple_molecule_cytosol: symbol sa7; levels 0-1; fixed; CHEBI:16761; PubChem 6022
- UDP-_alpha_-D-Galactose_simple_molecule: symbol sa8; levels 0-1; CHEBI:66914; PubChem 18068
- UDP-_alpha_-D-Glucose_simple_molecule: symbol sa10; levels 0-1; fixed; CHEBI:46229; PubChem 8629
- _alpha_-D-Glucose-1-P_simple_molecule: symbol sa11; levels 0-1; CHEBI:29042; PubChem 439165
- GALT: symbol sa9; levels 0-1; fixed
- UGP2: symbol sa12; levels 0-1; fixed
- UTP_simple_molecule: symbol sa13; levels 0-1; fixed; CHEBI:15713; PubChem 6133
- PPi_simple_molecule_cytosol: symbol sa18; levels 0-1; fixed; CHEBI:18361; PubChem 644102
- GALE: symbol sa19; levels 0-1; fixed
- Lactose_simple_molecule: symbol sa20; levels 0-1; CHEBI:17716; PubChem 440995
- _alpha_-D-Glucose_simple_molecule_cytosol: symbol sa21; levels 0-1; fixed; CHEBI:28102; PubChem 79025
- UDP_simple_molecule: symbol sa22; levels 0-1; fixed; CHEBI:17659; PubChem 6031
- GLB1: symbol sa24; levels 0-1; fixed
- H2O_simple_molecule_cytosol: symbol sa25; levels 0-1; fixed; CHEBI:15377; PubChem 962
- _alpha_-D-Glucose_simple_molecule_cytosol: symbol sa26; levels 0-1; CHEBI:28102; PubChem 79025
- Galacitol_simple_molecule: symbol sa27; levels 0-1; fixed; CHEBI:16813; PubChem 11850
- AKR1B1: symbol sa28; levels 0-1; fixed
- NADP_simple_molecule_cytosol: symbol sa29; levels 0-1; CHEBI:18009; PubChem 5886
- NADPH_simple_molecule_cytosol: symbol sa30; levels 0-1; fixed; CHEBI:16474; PubChem 5884
- H_simple_molecule_cytosol: symbol sa31; levels 0-1; fixed; CHEBI:24636; PubChem 1038
- Melibiose_simple_molecule: symbol sa33; levels 0-1; fixed; CHEBI:28053; PubChem 440658
- H2O_simple_molecule_cytosol: symbol sa34; levels 0-1; fixed; CHEBI:15377; PubChem 962
- Nsp14_cytosol: symbol sa35; levels 0-1; fixed
- H2O_simple_molecule_cytosol: symbol sa50; levels 0-1; fixed; CHEBI:15377; PubChem 962
- Raffinose_simple_molecule: symbol sa49; levels 0-1; CHEBI:16634; PubChem 439242
- Sucrose_simple_molecule: symbol sa51; levels 0-1; fixed; CHEBI:17992; PubChem 5988
- Stachyose_simple_molecule: symbol sa53; levels 0-1; fixed; CHEBI:17164; PubChem 439531
- H2O_simple_molecule_cytosol: symbol sa54; levels 0-1; fixed; CHEBI:15377; PubChem 962
- GLA: symbol sa55; levels 0-1; fixed
- LCT: symbol sa57; levels 0-1; fixed
- Migalastat_drug: symbol sa58; levels 0-1; fixed; CHEBI:135923; PubChem 176077
- Nicotinamide_simple_molecule: symbol sa66; levels 0-1; CHEBI:17154; PubChem 936
- N-Ribosyl-nicotinamide_simple_molecule: symbol sa68; levels 0-1; CHEBI:15927; PubChem 439924
- Nicotinamide D-ribonucleotide_simple_molecule: symbol sa69; levels 0-1; CHEBI:16171; PubChem 14180
- NAD_simple_molecule_cytosol: symbol sa70; levels 0-1; CHEBI:15846; PubChem 5892
- Deamino-NAD_simple_molecule: symbol sa71; levels 0-1; CHEBI:18304; PubChem 135421870
- Nicotinate D-ribonucleotide_simple_molecule: symbol sa72; levels 0-1; CHEBI:15763; PubChem 121992
- NADK: symbol sa75; levels 0-1; fixed
- ATP_simple_molecule_cytosol: symbol sa76; levels 0-1; fixed; CHEBI:15422; PubChem 5957
- ADP_simple_molecule_cytosol: symbol sa77; levels 0-1; fixed; CHEBI:16761; PubChem 6022
- H_simple_molecule_cytosol: symbol sa78; levels 0-1; fixed; CHEBI:24636; PubChem 1038
- NADH_simple_molecule_cytosol: symbol sa79; levels 0-1; CHEBI:16908; PubChem 439153
- NNT: symbol sa80; levels 0-1; fixed
- ATP_simple_molecule_cytosol: symbol sa81; levels 0-1; fixed; CHEBI:15422; PubChem 5957
- ADP_simple_molecule_cytosol: symbol sa82; levels 0-1; fixed; CHEBI:16761; PubChem 6022
- H_simple_molecule_cytosol: symbol sa83; levels 0-1; fixed; CHEBI:24636; PubChem 1038
- NADSYN1: symbol sa84; levels 0-1; fixed
- L-Glutamine_simple_molecule_cytosol: symbol sa85; levels 0-1; fixed; CHEBI:18050; PubChem 5961
- L-Glutamate_simple_molecule_cytosol: symbol sa86; levels 0-1; fixed; CHEBI:16015; PubChem 33032
- H2O_simple_molecule_cytosol: symbol sa87; levels 0-1; fixed; CHEBI:15377; PubChem 962
- ATP_simple_molecule_cytosol: symbol sa88; levels 0-1; fixed; CHEBI:15422; PubChem 5957
- H_simple_molecule_cytosol: symbol sa89; levels 0-1; fixed; CHEBI:24636; PubChem 1038
- PPi_simple_molecule_cytosol: symbol sa90; levels 0-1; fixed; CHEBI:18361; PubChem 644102
- NMNAT2: symbol sa91; levels 0-1; fixed
- NMNAT1: symbol sa92; levels 0-1; fixed
- NMNAT3: symbol sa93; levels 0-1; fixed
- ENPP1_cytosol: symbol sa94; levels 0-1; fixed
- ENPP3_cytosol: symbol sa95; levels 0-1; fixed
- H2O_simple_molecule_cytosol: symbol sa96; levels 0-1; fixed; CHEBI:15377; PubChem 962
- AMP_simple_molecule_cytosol: symbol sa97; levels 0-1; fixed; CHEBI:16027; PubChem 6083
- H2O_simple_molecule_cytosol: symbol sa98; levels 0-1; fixed; CHEBI:15377; PubChem 962
- Pi_simple_molecule_cytosol: symbol sa99; levels 0-1; fixed; CHEBI:18367; PubChem 1061
- NT5E_cytosol: symbol sa100; levels 0-1; fixed
- ATP_simple_molecule_cytosol: symbol sa101; levels 0-1; fixed; CHEBI:15422; PubChem 5957
- ADP_simple_molecule_cytosol: symbol sa102; levels 0-1; fixed; CHEBI:16761; PubChem 6022
- H_simple_molecule_cytosol: symbol sa103; levels 0-1; fixed; CHEBI:24636; PubChem 1038
- NRK1: symbol sa104; levels 0-1; fixed
- NADP_simple_molecule_cytosol: symbol sa106; levels 0-1; fixed; CHEBI:18009; PubChem 5886
- nicotinate-adenine dinucleotide phosphate_simple_molecule: symbol sa107; levels 0-1; fixed; CHEBI:75967; PubChem 71768143
- NAMPT: symbol sa108; levels 0-1; fixed
- PPi_simple_molecule_cytosol: symbol sa109; levels 0-1; fixed; CHEBI:18361; PubChem 644102
- 5-phospho-_alpha_-D-ribose 1-diphosphate_simple_molecule_cytosol: symbol sa110; levels 0-1; CHEBI:17111; PubChem 7339
- Pi_simple_molecule_cytosol: symbol sa111; levels 0-1; fixed; CHEBI:18367; PubChem 1061
- _alpha_-D-Ribose 1-phosphate_simple_molecule_cytosol: symbol sa112; levels 0-1; fixed; CHEBI:16300; PubChem 439236
- PNP_cytosol: symbol sa113; levels 0-1; fixed
- Histone N6-acetyl-L-lysine_simple_molecule: symbol sa115; levels 0-1; fixed
- Histone-L-lysine_simple_molecule: symbol sa116; levels 0-1; fixed; CHEBI:5738
- O-Acetyl-ADP-ribose_simple_molecule: symbol sa117; levels 0-1; fixed; CHEBI:76279; PubChem 72193709
- H2O_simple_molecule_Mitochondria: symbol sa119; levels 0-1; fixed; CHEBI:15377; PubChem 962
- Nsp14_Mitochondria: symbol sa120; levels 0-1; fixed
- CD38_cytosol: symbol sa121; levels 0-1; fixed
- H2O_simple_molecule_cytosol: symbol sa122; levels 0-1; fixed; CHEBI:15377; PubChem 962
- H_simple_molecule_cytosol: symbol sa123; levels 0-1; fixed; CHEBI:24636; PubChem 1038
- ADP-D-ribose_simple_molecule: symbol sa124; levels 0-1; fixed; CHEBI:16960; PubChem 33576
- ATP_simple_molecule_cytosol: symbol sa128; levels 0-1; fixed; CHEBI:15422; PubChem 5957
- H_simple_molecule_cytosol: symbol sa129; levels 0-1; fixed; CHEBI:24636; PubChem 1038
- PPi_simple_molecule_cytosol: symbol sa130; levels 0-1; fixed; CHEBI:18361; PubChem 644102
- Quinolinate_simple_molecule: symbol sa131; levels 0-1; fixed; CHEBI:16675; PubChem 1066
- QPRT: symbol sa132; levels 0-1; fixed
- H_simple_molecule_cytosol: symbol sa133; levels 0-1; fixed; CHEBI:24636; PubChem 1038
- H_simple_molecule_cytosol: symbol sa134; levels 0-1; fixed; CHEBI:24636; PubChem 1038
- PPi_simple_molecule_cytosol: symbol sa135; levels 0-1; fixed; CHEBI:18361; PubChem 644102
- CO2_simple_molecule_cytosol: symbol sa136; levels 0-1; fixed; CHEBI:16526; PubChem 280
- Nicotinate_simple_molecule: symbol sa137; levels 0-1; fixed; CHEBI:32544; PubChem 937
- NAPRT1: symbol sa138; levels 0-1; fixed
- ATP_simple_molecule_cytosol: symbol sa139; levels 0-1; fixed; CHEBI:15422; PubChem 5957
- H2O_simple_molecule_cytosol: symbol sa140; levels 0-1; fixed; CHEBI:15377; PubChem 962
- ADP_simple_molecule_cytosol: symbol sa141; levels 0-1; fixed; CHEBI:16761; PubChem 6022
- PPi_simple_molecule_cytosol: symbol sa142; levels 0-1; fixed; CHEBI:18361; PubChem 644102
- Pi_simple_molecule_cytosol: symbol sa143; levels 0-1; fixed; CHEBI:18367; PubChem 1061
- CD38_cytosol: symbol sa144; levels 0-1; fixed
- _alpha_D-Ribose 1P_simple_molecule: symbol sa145; levels 0-1; fixed; CHEBI:16300; PubChem 439236
- D-Ribose 5P_simple_molecule: symbol sa146; levels 0-1; CHEBI:78679; PubChem 439167
- PGM2: symbol sa147; levels 0-1; fixed
- PRPS1: symbol sa148; levels 0-1; fixed
- PRPS2: symbol sa149; levels 0-1; fixed
- ATP_simple_molecule_cytosol: symbol sa150; levels 0-1; fixed; CHEBI:15422; PubChem 5957
- PRPS1L1: symbol sa151; levels 0-1; fixed
- AMP_simple_molecule_cytosol: symbol sa152; levels 0-1; fixed; CHEBI:16027; PubChem 6083
- 5-phospho-beta-D-ribosylamine_simple_molecule: symbol sa153; levels 0-1; CHEBI:37737; PubChem 439905
- L-Glutamate_simple_molecule_cytosol: symbol sa154; levels 0-1; fixed; CHEBI:16015; PubChem 33032
- L-Glutamine_simple_molecule_cytosol: symbol sa155; levels 0-1; fixed; CHEBI:18050; PubChem 5961
- H2O_simple_molecule_cytosol: symbol sa156; levels 0-1; fixed; CHEBI:15377; PubChem 962
- PPi_simple_molecule_cytosol: symbol sa157; levels 0-1; fixed; CHEBI:18361; PubChem 644102
- PPAT: symbol sa158; levels 0-1; fixed
- 5-phospho-beta-D-ribosylglycinamide_simple_molecule: symbol sa159; levels 0-1; CHEBI:143788; PubChem 129630972
- GART: symbol sa160; levels 0-1; fixed
- ATP_simple_molecule_cytosol: symbol sa161; levels 0-1; fixed; CHEBI:15422; PubChem 5957
- Glycine_simple_molecule: symbol sa162; levels 0-1; fixed; CHEBI:15428; PubChem 750
- ADP_simple_molecule_cytosol: symbol sa163; levels 0-1; fixed; CHEBI:16761; PubChem 6022
- H_simple_molecule_cytosol: symbol sa164; levels 0-1; fixed; CHEBI:24636; PubChem 1038
- Pi_simple_molecule_cytosol: symbol sa165; levels 0-1; fixed; CHEBI:18367; PubChem 1061
- 5-phosphoribosyl-N-formylglycinamide_simple_molecule: symbol sa166; levels 0-1; PubChem 129652037
- 10-Formyltetrahydrofolate_simple_molecule_cytosol: symbol sa167; levels 0-1; fixed; CHEBI:15637; PubChem 135450591
- Tetrahydrofolate_simple_molecule_cytosol: symbol sa168; levels 0-1; fixed; CHEBI:67016; PubChem 135444742
- H_simple_molecule_cytosol: symbol sa169; levels 0-1; fixed; CHEBI:24636; PubChem 1038
- 2-(Formamido)-N1-(5'-phosphoribosyl)acetamidine_simple_molecule: symbol sa170; levels 0-1; PubChem 5462266
- PFAS: symbol sa171; levels 0-1; fixed
- H2O_simple_molecule_cytosol: symbol sa172; levels 0-1; fixed; CHEBI:15377; PubChem 962
- L-Glutamine_simple_molecule_cytosol: symbol sa173; levels 0-1; fixed; CHEBI:18050; PubChem 5961
- ATP_simple_molecule_cytosol: symbol sa174; levels 0-1; fixed; CHEBI:15422; PubChem 5957
- Pi_simple_molecule_cytosol: symbol sa175; levels 0-1; fixed; CHEBI:18367; PubChem 1061
- ADP_simple_molecule_cytosol: symbol sa176; levels 0-1; fixed; CHEBI:16761; PubChem 6022
- L-Glutamate_simple_molecule_cytosol: symbol sa177; levels 0-1; fixed; CHEBI:16015; PubChem 33032
- H_simple_molecule_cytosol: symbol sa178; levels 0-1; fixed; CHEBI:24636; PubChem 1038
- Aminoimidazole ribotide_simple_molecule: symbol sa179; levels 0-1; CHEBI:138560; PubChem 161500
- ATP_simple_molecule_cytosol: symbol sa180; levels 0-1; fixed; CHEBI:15422; PubChem 5957
- Pi_simple_molecule_cytosol: symbol sa181; levels 0-1; fixed; CHEBI:18367; PubChem 1061
- ADP_simple_molecule_cytosol: symbol sa182; levels 0-1; fixed; CHEBI:16761; PubChem 6022
- H_simple_molecule_cytosol: symbol sa183; levels 0-1; fixed; CHEBI:24636; PubChem 1038
- 1-(5-Phospho-D-ribosyl)-5-amino-4-imidazolecarboxylate_simple_molecule: symbol sa184; levels 0-1; CHEBI:28413; PubChem 165388
- PAICS: symbol sa185; levels 0-1; fixed
- CO2_simple_molecule_cytosol: symbol sa186; levels 0-1; fixed; CHEBI:16526; PubChem 280
- H_simple_molecule_cytosol: symbol sa187; levels 0-1; fixed; CHEBI:24636; PubChem 1038
- H_simple_molecule_cytosol: symbol sa188; levels 0-1; fixed; CHEBI:24636; PubChem 1038
- 1-(5'-Phosphoribosyl)-5-amino-4-(N-succinocarboxamide)-imidazole_simple_molecule: symbol sa189; levels 0-1; CHEBI:18319; PubChem 160666
- H_simple_molecule_cytosol: symbol sa190; levels 0-1; fixed; CHEBI:24636; PubChem 1038
- ATP_simple_molecule_cytosol: symbol sa191; levels 0-1; fixed; CHEBI:15422; PubChem 5957
- ADP_simple_molecule_cytosol: symbol sa192; levels 0-1; fixed; CHEBI:16761; PubChem 6022
- Pi_simple_molecule_cytosol: symbol sa193; levels 0-1; fixed; CHEBI:18367; PubChem 1061
- L-Aspartate_simple_molecule: symbol sa194; levels 0-1; fixed; CHEBI:17053; PubChem 5960
- 1-(5'-Phosphoribosyl)-5-amino-4-imidazolecarboxamide_simple_molecule: symbol sa195; levels 0-1; CHEBI:18406; PubChem 65110
- Fumarate_simple_molecule: symbol sa196; levels 0-1; fixed; CHEBI:29806; PubChem 5460307
- ADSL: symbol sa197; levels 0-1; fixed
- 1-(5'-Phosphoribosyl)-5-formamido-4-imidazolecarboxamide_simple_molecule: symbol sa198; levels 0-1; CHEBI:18381; PubChem 166760
- ATIC: symbol sa199; levels 0-1; fixed
- Tetrahydrofolate_simple_molecule_cytosol: symbol sa200; levels 0-1; fixed; CHEBI:67016; PubChem 135444742
- 10-Formyltetrahydrofolate_simple_molecule_cytosol: symbol sa201; levels 0-1; fixed; CHEBI:15637; PubChem 135450591
- IMP_simple_molecule: symbol sa202; levels 0-1; CHEBI:17202; PubChem 135398640
- H2O_simple_molecule_cytosol: symbol sa203; levels 0-1; fixed; CHEBI:15377; PubChem 962
- XMP_simple_molecule: symbol sa204; levels 0-1; CHEBI:15652; PubChem 73323
- NAD_simple_molecule_cytosol: symbol sa205; levels 0-1; fixed; CHEBI:15846; PubChem 5892
- H_simple_molecule_cytosol: symbol sa206; levels 0-1; fixed; CHEBI:24636; PubChem 1038
- NADH_simple_molecule_cytosol: symbol sa207; levels 0-1; fixed; CHEBI:16908; PubChem 439153
- H2O_simple_molecule_cytosol: symbol sa208; levels 0-1; fixed; CHEBI:15377; PubChem 962
- IMPDH2: symbol sa209; levels 0-1; fixed
- IMPDH1: symbol sa210; levels 0-1; fixed
- Merimepodib_drug: symbol sa212; levels 0-1; fixed; PubChem 53241
- Mycophenolic acid_drug: symbol sa213; levels 0-1; fixed; CHEBI:168396; PubChem 446541
- Ribavirin_drug: symbol sa214; levels 0-1; fixed; CHEBI:63580; PubChem 37542
- GMP_simple_molecule: symbol sa215; levels 0-1; CHEBI:17345; PubChem 135398631
- GMPS: symbol sa216; levels 0-1; fixed
- ATP_simple_molecule_cytosol: symbol sa217; levels 0-1; fixed; CHEBI:15422; PubChem 5957
- L-Glutamine_simple_molecule_cytosol: symbol sa218; levels 0-1; fixed; CHEBI:18050; PubChem 5961
- H2O_simple_molecule_cytosol: symbol sa219; levels 0-1; fixed; CHEBI:15377; PubChem 962
- L-Glutamate_simple_molecule_cytosol: symbol sa220; levels 0-1; fixed; CHEBI:16015; PubChem 33032
- H_simple_molecule_cytosol: symbol sa221; levels 0-1; fixed; CHEBI:24636; PubChem 1038
- H_simple_molecule_cytosol: symbol sa222; levels 0-1; fixed; CHEBI:24636; PubChem 1038
- PPi_simple_molecule_cytosol: symbol sa223; levels 0-1; fixed; CHEBI:18361; PubChem 644102
- AMP_simple_molecule_cytosol: symbol sa224; levels 0-1; fixed; CHEBI:16027; PubChem 6083
- GDP_simple_molecule: symbol sa225; levels 0-1; CHEBI:17552; PubChem 135398619
- GUK1: symbol sa226; levels 0-1; fixed
- ATP_simple_molecule_cytosol: symbol sa227; levels 0-1; fixed; CHEBI:15422; PubChem 5957
- ADP_simple_molecule_cytosol: symbol sa228; levels 0-1; fixed; CHEBI:16761; PubChem 6022
- GTP_simple_molecule: symbol sa229; levels 0-1; CHEBI:15996; PubChem 35398633
- ATP_simple_molecule_cytosol: symbol sa230; levels 0-1; fixed; CHEBI:15422; PubChem 5957
- ADP_simple_molecule_cytosol: symbol sa231; levels 0-1; fixed; CHEBI:16761; PubChem 6022
- NME3_cytosol: symbol sa232; levels 0-1; fixed
- NME5_cytosol: symbol sa235; levels 0-1; fixed
- NME6_cytosol: symbol sa236; levels 0-1; fixed
- NME7_cytosol: symbol sa237; levels 0-1; fixed
- dGDP_simple_molecule: symbol sa238; levels 0-1; CHEBI:28862; PubChem 135398595
- Thioredoxin disulfide_simple_molecule_cytosol: symbol sa241; levels 0-1; fixed; CHEBI:18191
- Thioredoxin_simple_molecule_cytosol: symbol sa242; levels 0-1; fixed; CHEBI:15033
- H2O_simple_molecule_cytosol: symbol sa243; levels 0-1; fixed; CHEBI:15377; PubChem 962
- dGTP_simple_molecule: symbol sa245; levels 0-1; CHEBI:16497; PubChem 135398599
- ATP_simple_molecule_cytosol: symbol sa246; levels 0-1; fixed; CHEBI:15422; PubChem 5957
- ADP_simple_molecule_cytosol: symbol sa247; levels 0-1; fixed; CHEBI:16761; PubChem 6022
- dGMP_simple_molecule: symbol sa248; levels 0-1; CHEBI:16192; PubChem 135398597
- ATP_simple_molecule_cytosol: symbol sa249; levels 0-1; fixed; CHEBI:15422; PubChem 5957
- ADP_simple_molecule_cytosol: symbol sa250; levels 0-1; fixed; CHEBI:16761; PubChem 6022
- Deoxyguanosine_simple_molecule: symbol sa251; levels 0-1; fixed; CHEBI:17172; PubChem 135398592
- ATP_simple_molecule_cytosol: symbol sa252; levels 0-1; fixed; CHEBI:15422; PubChem 5957
- ADP_simple_molecule_cytosol: symbol sa253; levels 0-1; fixed; CHEBI:16761; PubChem 6022
- H_simple_molecule_cytosol: symbol sa254; levels 0-1; fixed; CHEBI:24636; PubChem 1038
- DCK_cytosol: symbol sa255; levels 0-1; fixed
- Guanine_simple_molecule: symbol sa256; levels 0-1; CHEBI:16235; PubChem 135398634
- Guanosine_simple_molecule: symbol sa257; levels 0-1; CHEBI:16750; PubChem 135398635
- PNP_cytosol: symbol sa258; levels 0-1; fixed
- Pi_simple_molecule_cytosol: symbol sa259; levels 0-1; fixed; CHEBI:18367; PubChem 1061
- 2-deoxy-_alpha_-D-ribose 1-phosphate_simple_molecule_cytosol: symbol sa260; levels 0-1; fixed; CHEBI:28542; PubChem 439287
- ENPP3_cytosol: symbol sa261; levels 0-1; fixed
- ENPP1_cytosol: symbol sa262; levels 0-1; fixed
- H2O_simple_molecule_cytosol: symbol sa263; levels 0-1; fixed; CHEBI:15377; PubChem 962
- ITPA: symbol sa264; levels 0-1; fixed
- PPi_simple_molecule_cytosol: symbol sa265; levels 0-1; fixed; CHEBI:18361; PubChem 644102
- H_simple_molecule_cytosol: symbol sa266; levels 0-1; fixed; CHEBI:24636; PubChem 1038
- HPRT1_cytosol: symbol sa267; levels 0-1; fixed
- PPi_simple_molecule_cytosol: symbol sa268; levels 0-1; fixed; CHEBI:18361; PubChem 644102
- 5-phospho-_alpha_-D-ribose 1-diphosphate_simple_molecule_cytosol: symbol sa269; levels 0-1; fixed; CHEBI:17111; PubChem 7339
- Pi_simple_molecule_cytosol: symbol sa270; levels 0-1; fixed; CHEBI:18367; PubChem 1061
- _alpha_-D-Ribose 1-phosphate_simple_molecule_cytosol: symbol sa271; levels 0-1; fixed; CHEBI:16300; PubChem 439236
- H2O_simple_molecule_cytosol: symbol sa272; levels 0-1; fixed; CHEBI:15377; PubChem 962
- Pi_simple_molecule_cytosol: symbol sa273; levels 0-1; fixed; CHEBI:18367; PubChem 1061
- NT5E_cytosol: symbol sa275; levels 0-1; fixed
- ENTPD2: symbol sa277; levels 0-1; fixed
- H2O_simple_molecule_cytosol: symbol sa278; levels 0-1; fixed; CHEBI:15377; PubChem 962
- Pi_simple_molecule_cytosol: symbol sa279; levels 0-1; fixed; CHEBI:18367; PubChem 1061
- Pi_simple_molecule_cytosol: symbol sa280; levels 0-1; fixed; CHEBI:18367; PubChem 1061
- H_simple_molecule_cytosol: symbol sa281; levels 0-1; fixed; CHEBI:24636; PubChem 1038
- H_simple_molecule_cytosol: symbol sa282; levels 0-1; fixed; CHEBI:24636; PubChem 1038
- NTPCR: symbol sa283; levels 0-1; fixed
- H2O_simple_molecule_cytosol: symbol sa284; levels 0-1; fixed; CHEBI:15377; PubChem 962
- Pi_simple_molecule_cytosol: symbol sa285; levels 0-1; fixed; CHEBI:18367; PubChem 1061
- H_simple_molecule_cytosol: symbol sa286; levels 0-1; fixed; CHEBI:24636; PubChem 1038
- H2O_simple_molecule_cytosol: symbol sa287; levels 0-1; fixed; CHEBI:15377; PubChem 962
- H_simple_molecule_cytosol: symbol sa288; levels 0-1; fixed; CHEBI:24636; PubChem 1038
- Pi_simple_molecule_cytosol: symbol sa289; levels 0-1; fixed; CHEBI:18367; PubChem 1061
- ENTPD4: symbol sa290; levels 0-1; fixed
- ENTPD5: symbol sa291; levels 0-1; fixed
- ENTPD6: symbol sa292; levels 0-1; fixed
- CANT1: symbol sa293; levels 0-1; fixed
- Ammonium_simple_molecule_cytosol: symbol sa294; levels 0-1; fixed; CHEBI:28938; PubChem 223
- NADPH_simple_molecule_cytosol: symbol sa295; levels 0-1; fixed; CHEBI:16474; PubChem 5884
- NADP_simple_molecule_cytosol: symbol sa296; levels 0-1; fixed; CHEBI:18009; PubChem 5886
- H_simple_molecule_cytosol: symbol sa297; levels 0-1; fixed; CHEBI:24636; PubChem 1038
- H_simple_molecule_cytosol: symbol sa298; levels 0-1; fixed; CHEBI:24636; PubChem 1038

This is Nsp14_stable (SBML model, repository COVID-19-Causal-Reasoning/CovidPathways). (part 1 of 2)